MNXR173576: R08608

Reaction: IAOx N-oxide (MNXM1107464) + L-cysteine (MNXM738068) = S-(Indolylmethylthiohydroximoyl)-L-cysteine (MNXM735008) + H2O (WATER)
Mass and charge balanced.
Compounds:
- IAOx N-oxide (MNXM1107464; seedM:cpd17395), C10H10N2O2, charge 0, SMILES O=[N+]([O-])CCC1=CNC2=CC=CC=C12
- L-cysteine (MNXM738068; chebi:35235), C3H7NO2S, charge 0, SMILES [NH3+][C@@H](CS)C(=O)[O-]
- S-(Indolylmethylthiohydroximoyl)-L-cysteine (MNXM735008; chebi:80546), C13H15N3O3S, charge 0, SMILES N[C@@H](CS/C(CC1=CNC2=C1C=CC=C2)=N\O)C(=O)O
- H2O (WATER; mnx:WATER), H2O, charge 0, SMILES [H]O[H]

The same reaction in each source database:
- ModelSEED rxn15764 (R08608): H+ + L-Cysteine + IAOx N-oxide = H2O + S-(Indolylmethylthiohydroximoyl)-L-cysteine
